COPG1
Organism: Homo sapiens
Identifier: Q9Y678
Protein name: Coatomer subunit gamma-1

Regulation collected from pathway and interaction resources:
Binding partners, no direction known: ARCN1 [HINT, HPRD; PMID 33961781, 35271311, 9751720, 8940050]; CFTR [HINT, IntAct; PMID 26618866, 29924966, 35156780]; COPB1 [HINT, HPRD, SPIKE; PMID 11056392, 18356299, 33961781, 35271311, 9751720, 16713569]; COPB2 [HINT, Lit-BM-17; PMID 10921873, 33961781, 35271311, 9751720, 14729954]; COPE [HINT, HPRD; PMID 10921873, 33961781, 35271311, 9751720]; COPG2 [HINT, HPRD; PMID 11056392, 33961781]; COPZ1 [HINT, HPRD, Lit-BM-17; PMID 11056392, 18356299, 33961781, 35271311, 8858162, 9482852, 9751720]; COPZ2 [HINT, HPRD, Lit-BM-17; PMID 10921873, 11056392, 33961781, 14729954]; GBF1 [BioGRID, SPIKE; PMID 19039328, 30567983]; NUDCD1 [HINT, IntAct, Lit-BM-17; PMID 33961781, 35271311, 25036637]; SACM1L [HINT, HPRD, IntAct; PMID 14527956, 33961781]

Intercellular roles and location: intracellular